# ZNF784 protein (gene ZNF784, UniProt A5PJI8, BMDBP01761)

Organism: Bos taurus
Type: enzyme
General function: Involved in nucleic acid binding

## Associated metabolites
trans-Aconitic acid; Zinc